Reactions and enzymes of one metabolic pathway
- 2-deoxy-scyllo-inosose synthase (EC 4.2.3.124): D-glucose 6-phosphate = 2-deoxy-L-scyllo-inosose + phosphate
   note: multi-step reaction; natural substrates, multi-step reaction
   ids: KEGG R08617; MetaCyc RXN-13116; SABIO-RK 12961; BRENDA BR50122
- 2-deoxystreptamine N-acetyl-D-glucosaminyltransferase (EC 2.4.1.283): UDP-N-acetyl-alpha-D-glucosamine + 2-deoxystreptamine = UDP + 2'-N-acetylparomamine
   note: natural substrates
   ids: KEGG R08894; MetaCyc RXN-13122; BRENDA BR50179
- 2-deoxystreptamine glucosyltransferase (EC 2.4.1.284): UDP-alpha-D-glucose + 2-deoxystreptamine = UDP + 2'-deamino-2'-hydroxyparomamine
   note: natural substrates
   ids: MetaCyc RXN-13121; BRENDA BR50180
- neamine transaminase (EC 2.6.1.93): neamine + 2-oxoglutarate = 6'-dehydroparomamine + L-glutamate
   note: natural substrates
   ids: KEGG R08897; MetaCyc RXN-13146; BRENDA BR50192
- 2'-deamino-2'-hydroxyneamine 1-alpha-D-kanosaminyltransferase (EC 2.4.1.301): UDP-alpha-D-kanosamine + neamine = UDP + kanamycin B
   note: natural substrates
   ids: MetaCyc RXN-13147; BRENDA BR50648
- 2'-deamino-2'-hydroxyneamine 1-alpha-D-kanosaminyltransferase (EC 2.4.1.301): UDP-glucose + Neamine <=> UDP + 3''-Deamino-3''-hydroxykanamycin B
   note: natural substrates
   ids: MetaCyc RXN-13149
- 2'-deamino-2'-hydroxyneamine transaminase (EC 2.6.1.94): 2'-deamino-2'-hydroxyneamine + 2-oxoglutarate = 2'-deamino-2'-hydroxy-6'-dehydroparomamine + L-glutamate
   note: natural substrates
   ids: MetaCyc RXN-13127; BRENDA BR50193
- kanamycin B dioxygenase (EC 1.14.11.37): kanamycin B + 2-oxoglutarate + O2 = 2'-dehydrokanamycin A + succinate + NH3 + CO2
   note: natural substrates
   ids: MetaCyc RXN-14401; BRENDA BR50514
- 2'-deamino-2'-hydroxyneamine 1-alpha-D-kanosaminyltransferase (EC 2.4.1.301): UDP-alpha-D-kanosamine + 2'-deamino-2'-hydroxyneamine = UDP + kanamycin A
   note: natural substrates
   ids: MetaCyc RXN-13125; BRENDA BR50647
- 2'-deamino-2'-hydroxyneamine 1-alpha-D-kanosaminyltransferase (EC 2.4.1.301): UDP-glucose + 2'-Deamino-2'-hydroxyneamine <=> UDP + Kanamycin D
   note: natural substrates
   ids: MetaCyc RXN-13148
- L-glutamine:2-deoxy-scyllo-inosose aminotransferase (EC 2.6.1.100); glutamine-scyllo-inositol transaminase (EC 2.6.1.50): L-glutamine + 2-deoxy-scyllo-inosose = 2-oxoglutaramate + 2-deoxy-scyllo-inosamine
   note: natural substrates
   ids: KEGG R08890; MetaCyc RXN-13117; BRENDA BR50432
- L-glutamine:3-amino-2,3-dideoxy-scyllo-inosose aminotransferase (EC 2.6.1.101); glutamine-scyllo-inositol transaminase (EC 2.6.1.50): L-glutamine + 3-amino-2,3-dideoxy-scyllo-inosose = 2-oxoglutaramate + 2-deoxystreptamine
   note: natural substrates
   ids: KEGG R08891; MetaCyc RXN-13119; BRENDA BR50433,BS356687
- 2'-deamino-2'-hydroxyneamine 1-alpha-D-kanosaminyltransferase (EC 2.4.1.301): UDP-alpha-D-kanosamine + paromamine = UDP + kanamycin C
   note: natural substrates
   ids: MetaCyc RXN-13145; BRENDA BR50649
- 2'-deamino-2'-hydroxyneamine 1-alpha-D-kanosaminyltransferase (EC 2.4.1.301): UDP-alpha-D-kanosamine + 2'-deamino-2'-hydroxyparomamine = UDP + kanamycin X
   note: natural substrates
   ids: MetaCyc RXN-13124; BRENDA BR50650
-  (EC 1.1.3): 2'-Deamino-2'-hydroxyparomamine + Oxygen <=> 2'-Deamino-2'-hydroxy-6'-dehydroparomamine + Hydrogen peroxide
   note: natural substrates
   ids: MetaCyc RXN-13166
- 2'-N-acetylparomamine deacetylase (EC 3.5.1.112): 2'-N-acetylparomamine + H2O = paromamine + acetate
   note: natural substrates
   ids: KEGG R08895; MetaCyc RXN-13123; BRENDA BR50322
- 2'-dehydrokanamycin reductase (EC 1.1.1.355): kanamycin A + NADP+ = 2'-dehydrokanamycin A + NADPH + H+
   note: natural substrates
   ids: MetaCyc RXN-14402; BRENDA BR50592
- 2-deoxy-scyllo-inosamine dehydrogenase (EC 1.1.1.329): 2-deoxy-scyllo-inosamine + NADP+ = 3-amino-2,3-dideoxy-scyllo-inosose + NADPH + H+
   note: natural substrates
   ids: MetaCyc RXN-13118; BRENDA BR50138
- 2-deoxy-scyllo-inosamine dehydrogenase (EC 1.1.1.329): 2-deoxy-scyllo-inosamine + NAD+ = 3-amino-2,3-dideoxy-scyllo-inosose + NADH + H+
   note: natural substrates
   ids: KEGG R08892; MetaCyc RXN-13118_WOP; BRENDA BR50138_WOP
- paromamine 6'-oxidase (EC 1.1.3.43): paromamine + O2 = 6'-dehydroparomamine + H2O2
   note: natural substrates
   ids: KEGG R08896; MetaCyc RXN-13165; BRENDA BR50143
Gene names in square brackets are Swiss-Prot proteins with that EC number.

Pathway: kanamycin biosynthesis (MetaCyc pathway; reactions matched in BKMS-react)